Relations of Homo sapiens CTNNA1 in Comparative Toxicogenomics Database, through Pathway Commons
Gene-to-gene relations here were derived automatically, often by joining two papers through a shared chemical. They need not mean that one gene acts on the other.

CTNNA1 has its expression controlled by NAT10 [PMID 35877022].
CTNNA1 is affected by 1-chloro-2,4-dinitrobenzene; 2,3,7,8-tetrachlorodibenzodioxine [PMID 20106945, 21632981, 23625689]; 3-methylcholanthrene [PMID 20348232]; 5-aza-2'-deoxycytidine [PMID 17330099]; Arsenic Trioxide [PMID 15761015]; Bisphenol B [PMID 34186270]; CH-223191 [PMID 23625689]; Copper [PMID 30911355]; FR900359 [PMID 37730182]; Manganese [PMID 17175027]; N(alpha)-methyl-L-tryptophan [PMID 31054353]; Resveratrol [PMID 23557933]; Selenium [PMID 19244175]; acrolein [PMID 32699268, 32845096]; all-trans-retinoic acid [PMID 12875902]; alpha-pinene [PMID 32699268]; atrazine [PMID 18585445]; benzo[a]pyrene [PMID 26314263, 27901495, 33278487]; benzo[a]pyrene diol epoxide I [PMID 20018196]; bis(2-chloroethyl) sulfide [PMID 19845377]; bisphenol A [PMID 30903817, 31601247, 34186270, 37567409]; cadmium atom [PMID 35301059]; cadmium dichloride [PMID 24527689, 27510461]; caffeine [PMID 35688186]; calcitriol [PMID 12875902].
CTNNA1 is affected by chelator [PMID 30911355]; cobalt dichloride [PMID 26314263]; copper(II) sulfate [PMID 19549813]; coumarin [PMID 35688186]; cyclosporin A [PMID 25562108]; deoxynivalenol [PMID 33890134]; doxorubicin [PMID 25896364, 29803840]; fulvestrant [PMID 31601247]; geldanamycin [PMID 26705709]; haloperidol [PMID 34122009]; hydrogen peroxide [PMID 12419474]; ivermectin [PMID 32959892]; manganese(II) chloride [PMID 17175027]; methotrexate [PMID 21678067, 24449571]; methylmercury(1+) [PMID 26314263]; ochratoxin A [PMID 22124623, 26314263]; ozone [PMID 32699268, 32845096]; quercetin [PMID 15309432, 35688186]; ribonucleotide; sodium dichromate [PMID 12760830, 17685462]; sunitinib [PMID 31533062]; taraxasterol [PMID 35128947]; tert-butyl hydroperoxide [PMID 12419474]; thimerosal [PMID 27188386]; tributylstannane [PMID 26314263].
CTNNA1 is affected by valproic acid [PMID 25979313]; volatile organic compound [PMID 32699268]; vorinostat [PMID 17330099].
CTNNA1 is in a complex with AHR.